Pathway figure: E2 on bovine mammary epithelial cells during Staphylococcus aureus infection
Paper: Immunomodulatory Effects of 17β-Estradiol on Epithelial Cells during Bacterial Infections. Ivan Medina-Estrada, et al. J Immunol Res. 2018;2018:6098961. PMC6136541, Figure 4
Candidate Homo sapiens genes, from OCR of the figure and alias matching: TLR2, IL1B, S100A7, IL16

Caption: Effects of E2 on bovine mammary epithelial cells during Staphylococcus aureus infection. During S. aureus infection in bovine mammary epithelial cells (bMECs), E2 inhibits the mitogen-activated protein kinases (MAPKs), resulting in anti-inflammatory effects (decreasing gene expression of IL-1β and IL-6 as well as increasing gene expression of IL-10). E2 also actives protein kinase B (Akt), which in turn activates transcriptional factors, such as activator protein 1 (AP-1), NF1, or ER, that are related to IIR gene expression, such as AMPs, IL-10, or TNF-α. Through the zipper mechanism, S. aureus is internalized into epithelial cells, preventing it from being detected by the defense system of the host cell. However, E2 can block the signaling pathway of the zipper mechanism through the inhibition of focal adhesion kinase (FAK), resulting in the reduction of S. aureus internalization. The production of antimicrobial molecules (e.g., antimicrobial peptides) by bMECs treated with E2 also reduces S. aureus viability. However, the identity of the AMPs secreted by bMECs remains unknown. By RT-qPCR, the upregulation in the gene expression of DEFB1 (defensin beta 1), BNBD5 (bovine neutrophil beta-defensin 5), and S100A7 (psoriasin) has been shown. E2 induces the expression of TLR2, a key receptor in the recognition of S. aureus, as well as upregulates the expression of its receptors (ERα/β) [, , ].
